Category: Cytosol;Nucleoli;Nucleoplasm
Organism: Homo sapiens
Source: HPA subcellular, main location

Members (7):
- MAGED2, PYM1, RPS6KA3, RRP8, SNX30, SPATA17, VEPH1